(3R)-hydroxyoctadecanoyl-[ACP] (cpd43280) in ModelSEED biochemistry

Formed in:
- NADPH + H+ + 3-Oxostearoyl-[acp] <=> NADP + (3R)-hydroxyoctadecanoyl-[ACP] (rxn51459)
Consumed in:
- (3R)-hydroxyoctadecanoyl-[ACP] <=> H2O + (2E)-Octadecenoyl-[acp] (rxn51460)